pyrroloquinoline quinone biosynthesis protein D coenzyme PQQ synthesis protein D (pqqD, PA1988)

Organism: Pseudomonas aeruginosa PAO1
Location: Cytoplasmic
General function: cofactor biosynthetic process, pyrroloquinoline quinone biosynthetic process
Specific function: quinone binding